AURKAIP1 (Homo sapiens): relations recorded in Comparative Toxicogenomics Database
Pathway Commons computed the links between genes from records about chemicals. Many just mean that two genes share a chemical or a treatment in the cited papers.

AURKAIP1 has its state changed by AQP7 [PMID 11972053, 32406909]; AQP9 [PMID 11972053, 19341753, 32406909]; AS3MT [PMID 28537708, 32406909]; CTSL [PMID 23968587, 32406909]; GSTO1 [PMID 16930657, 32406909]; PNP [PMID 12928150, 19248796, 32406909]; SLCO1B1 [PMID 16479312, 32406909].
AURKAIP1 is affected by all-trans-retinoic acid [PMID 17218384]; arsenite(3-) [PMID 32406909]; atrazine [PMID 22378314]; benzo[a]pyrene [PMID 27901495]; bisphenol A [PMID 31601247]; chloropicrin [PMID 26352163]; dimethyl sulfoxide [PMID 24834073]; doxorubicin [PMID 29803840]; fulvestrant [PMID 31601247]; hydralazine [PMID 17183730]; ozone [PMID 35430440]; sodium arsenite [PMID 29361514, 34032870]; valproic acid [PMID 17183730, 23179753, 29154799].
AURKAIP1 is in a complex with G3BP1.